Tbl1x (MGI:MGI:1336172)
Organism: Mus musculus
Type: Gene Ontology causal activity model

Annotated activities:
- Tbl1x has DNA binding [PMID 14980219]
- Tbl1x has chromatin binding [PMID 15728386]
- Tbl1x acts causally upstream of or within response to estrogen [PMID 14980219]
- Tbl1x acts causally upstream of or within proteasome-mediated ubiquitin-dependent protein catabolic process [PMID 14980219]
- Tbl1x acts causally upstream of or within fat cell differentiation [PMID 14980219]
- Tbl1x acts causally upstream of or within regulation of transcription by RNA polymerase II [PMID 15728386]
- Tbl1x acts causally upstream of or within negative regulation of DNA-templated transcription [PMID 14980219]
- Tbl1x acts causally upstream of or within response to steroid hormone [PMID 14980219]
- Tbl1x has protein binding; input Crebbp [PMID 14980219]
- Tbl1x has protein binding; input Ube2d1 [PMID 14980219]
- Tbl1x has protein binding; input Barx2 [PMID 15728386]
- Tbl1x has protein binding; input Nrip1 [PMID 14980219]
- Tbl1x has transcription corepressor activity [PMID 14980219]
Other statements:
- Tbl1x (part of transcription regulator complex) [PMID 15728386]